Organism: Bacillus subtilis (strain 168)

Member: 2,3-dihydro-2,3-dihydroxybenzoate dehydrogenase, gene dhbA (BSU32000), UniProt P39071, EC 1.3.1.28
  (2S,3S)-2,3-dihydroxy-2,3-dihydrobenzoate + NAD(+) = 2,3-dihydroxybenzoate + NADH + H(+) [RHEA:23824]
  Location: Cytoplasm
Member: Isochorismatase, gene dhbB (BSU31970), UniProt P45743, EC 3.3.2.1
  isochorismate + H2O = (2S,3S)-2,3-dihydroxy-2,3-dihydrobenzoate + pyruvate [RHEA:11112]
Member: Isochorismate synthase DhbC, gene dhbC (BSU31990), UniProt P45744, EC 5.4.4.2
  chorismate = isochorismate [RHEA:18985]
Member: 2,3-dihydroxybenzoate-AMP ligase, gene dhbE (BSU31980), UniProt P40871, EC 6.2.1.71
  2,3-dihydroxybenzoate + holo-[ACP] + ATP = 2,3-dihydroxybenzoyl-[ACP] + AMP + diphosphate [RHEA:61652]
  Location: Cytoplasm
  Function: Involved in the biosynthesis of the catecholic siderophore bacillibactin. Catalyzes the activation of the carboxylate group of 2,3-dihydroxy-benzoate (DHB), via ATP-dependent PPi exchange reactions, to the acyladenylate.
  Evidence for the pathway: curator inference (PMID:8921902)
Member: Dimodular nonribosomal peptide synthase, gene dhbF (BSU31960), UniProt P45745, EC 6.2.1.66, 6.2.1.70
  holo-[peptidyl-carrier protein] + L-threonine + ATP => L-threonyl-[peptidyl-carrier protein] + AMP + diphosphate [RHEA:61688] PMID:11112781
  holo-[peptidyl-carrier protein] + glycine + ATP => glycyl-[peptidyl-carrier protein] + AMP + diphosphate [RHEA:61696] PMID:11112781
  Cofactors: pantetheine 4'-phosphate
  Function: Specifically adenylates L-threonine and, to a lesser extent, glycine and covalently loads both amino acids onto their corresponding peptidyl carrier domains.
  Evidence for the pathway: curator inference (PMID:11112781)

Pathway: bacillibactin biosynthesis (siderophore biosynthesis) in Bacillus subtilis (strain 168).
